Pathway figure: Model for cell-adhesion–mediated cell-cycle arrest
Paper: Cell adhesion induces p27Kip1-associated cell-cycle arrest through down-regulation of the SCFSkp2 ubiquitin ligase pathway in mantle-cell and other non-Hodgkin B-cell lymphomas. Tint Lwin, et al. Blood. 2007 Sep 1;110(5):1631-1638. PMC1975846, F7
Possible Homo sapiens genes, matched automatically to the figure's text: CDH1, APC, CDKN1B, RTEL1

Caption: Model for cell-adhesion–mediated cell-cycle arrest. Hypothetically ordered series of signaling events: cell-adhesion–dependent activation of APC/Cdh1 ubiquitin ligase complex, increased ubiquitination and degradation of Skp2, subsequent decreased ubiquitination and degradation of p27Kip1, and ultimately p27Kip1 accumulation, resulting in cell-cycle arrest.
